Bloc1s6 (MGI:MGI:1927580)
GO-CAM causal activity model. Organism: Mus musculus.

Annotated activities:
- Bloc1s6 acts causally upstream of or within positive regulation of natural killer cell activation [mutant phenotype: PMID 7089489]
- Bloc1s6 acts causally upstream of or within pigmentation [mutant phenotype: PMID 2379821, PMID 7089489]
- Bloc1s6 acts causally upstream of or within membrane fusion [physical interaction: PMID 10610180]
- Bloc1s6 acts causally upstream of or within vesicle fusion [author statement supported by traceable reference: PMID 10610180]
- Bloc1s6 acts causally upstream of or within melanocyte differentiation [mutant phenotype: PMID 2379821]
- Bloc1s6 acts causally upstream of or within secretion of lysosomal enzymes [mutant phenotype: PMID 7089489]
- Bloc1s6 acts causally upstream of or within blood coagulation [mutant phenotype: PMID 6696991]
Other statements:
- Bloc1s6 (located in endosome) [direct assay: PMID 10610180]